BAP1 (Homo sapiens): relations recorded in Comparative Toxicogenomics Database
Gene-to-gene relations here were derived automatically, often by joining two papers through a shared chemical. They need not mean that one gene acts on the other.

BAP1 is affected by Arsenic Trioxide [PMID 17530438]; CGP 52608 [PMID 28238834]; FR900359 [PMID 37730182]; Lactic Acid [PMID 30851411]; Resveratrol [PMID 12569576]; Selenium [PMID 19244175]; Vitamin E [PMID 19244175]; acetylsalicylic acid [PMID 15928584]; asbestos [PMID 26463840]; benzene [PMID 19162166]; cadmium atom [PMID 35301059]; caffeine [PMID 35688186]; coumarin [PMID 35688186]; cyclosporin A [PMID 27989131]; doxorubicin [PMID 29803840]; lycopene [PMID 16886892]; methylarsonous acid [PMID 24625837]; ozone [PMID 35430440]; toluene [PMID 28245982]; valproic acid [PMID 29154799].
BAP1 is in a complex with RORA.